Organism: Rattus norvegicus
Source: CORUM
Cell line: rat brain
Purification: coimmunoprecipitation; mass spectrometry studies of complexes
Reference: PMID 20089912

Subunits (4):
- Adam22 (ADAM metallopeptidase domain 22): ADAM metallopeptidase domain 22
- Dlg2 (discs large MAGUK scaffold protein 2): Disks large homolog 2
- Dlg4 (discs large MAGUK scaffold protein 4): Disks large homolog 4
- Kcna2 (potassium voltage-gated channel subfamily A member 2): Potassium voltage-gated channel subfamily A member 2

Complex: Adam22-Dlg2-Dlg4-Kcna2 complex
Clustered Kv1 K+ channels regulate neuronal excitability at juxtaparanodes of myelinated axons, axon initial segments (AIS), and cerebellar basket cell terminals (BCTs). These channels are part of a larger protein complex that includes cell adhesion molecules and scaffolding proteins. To identify proteins that regulate assembly, clustering, and/or maintenance of axonal Kv1 channel protein complexes, Kv1.2 alpha subunits were immunoprecipitated, then mass-spectrometry was used to identify interacting proteins. The metalloproteinase 22 (ADAM22) is a component of the Kv1 channel complex and coimmunoprecipitates Kv1.2 and the membrane-associated guanylate kinases (MAGUKs) PSD-93 and PSD-95. ADAM22 is an axonal component of the Kv1 K(+) channel complex that recruits MAGUKs to juxtaparanodes.
Synonyms: Adam22-Psd93-Psd95-Kv1.2 complex
Functions: potassium channel complex
